endopeptidase Clp (EC 3.4.21.92): catalytic mechanism

CLP Protease (ClpP) is an ATP dependent protease which performs a large proportion of cellular protein degradation in most cells. ClpP is a large tetradecamer (two rings of seven subunits each) which forms a hollow cylinder within which proteins bind and are degraded. ATPase sub-unit control the activity of the main proteolytic sub-units and have also been implicated as having an important role in ensuring correct protein folding. The fold of the monomer identifies ClpP as a member of the crotonase-like superfamily, however it shares no functional similarities with other members of the group. It has been identified as a serine protease (peptidase S14 family), containing a classical catalytic triad however it is structurally unrelated to other serine protease families.
Reference protein: ATP-dependent Clp protease proteolytic subunit, clpP (P0A6G7) of Escherichia coli (strain K12)
Reaction: water (CHEBI:15377) + dipeptide (CHEBI:46761) => 2 L-alpha-amino acid (CHEBI:15705)

Catalytic residues:
- Ser111 (Ser97 in PDB 1tyf chain A, CATH 3.90.226.10): covalent catalysis, proton shuttle (general acid/base)
- His136 (His122 in PDB 1tyf chain A, CATH 3.90.226.10): proton shuttle (general acid/base)
- Gly82 (Gly68 in PDB 1tyf chain A, CATH 3.90.226.10), main-N: electrostatic stabiliser
- Asp185 (Asp171 in PDB 1tyf chain A, CATH 3.90.226.10): electrostatic stabiliser, modifies pKa
- Met112 (Met98 in PDB 1tyf chain A, CATH 3.90.226.10), main-N: electrostatic stabiliser

Mechanism proposal 1 (rating 3 of 3): For full activity, clpP requires the ATPase sub-unit (clpA) to unfold the protein substrate. However, the catalytic mechanism of the clpP sub-unit doesn't differ, only the nature of the substrate changes. ClpP contains a classic catalytic triad: serine 97 is the nucleophile activated by histidine 122 and aspartate 171. The backbone amides of glycine 68 and methionine 98 form an oxyanion hole. It has been shown that the ClpP N-terminus controls many aspects of the mechanism: (1) it acts as a "gate" controlling substrate access to the active sites, (2) binding of ClpA opens this "gate", allowing substrate entry and formation of the acyl-enzyme intermediate, and (3) closing of the N-terminal "gate" stimulates acyl-enzyme hydrolysis.
Step 1. 
References: The Structure of ClpP at 2.3 Å Resolution Suggests a Model for ATP-Dependent Proteolysis (PMID:9390554); Crystal Structure Determination ofEscherichia coliClpP Starting from an EM-Derived Mask (PMID:10049803); New insights into the ATP-dependent Clp protease: Escherichia coli and beyond (PMID:10320569); The mechanism of caseinolytic protease (ClpP) inhibition. (PMID:23361916); ClpP hydrolyzes a protein substrate processively in the absence of the ClpA ATPase: mechanistic studies of ATP-independent proteolysis. (PMID:18839965); Turned on for degradation: ATPase-independent degradation by ClpP. (PMID:19038348); Structural and functional insights into caseinolytic proteases reveal an unprecedented regulation principle of their catalytic triad. (PMID:23798410); The asymmetry in the mature amino-terminus of ClpP facilitates a local symmetry match in ClpAP and ClpXP complexes. (PMID:16406682); Crystal structure at 1.9A of E. coli ClpP with a peptide covalently bound at the active site. (PMID:16682229); The ClpP N-terminus coordinates substrate access with protease active site reactivity. (PMID:18816064)
